Sp110: innate immunity interactions
Curated in InnateDB. Organism: Mus musculus.

Sp110 interacts with Tal1 (physical association; Sp110 dna). chromatin immunoprecipitation assay, hematopoietic progenitor cell, hematopoietic cell line, PMID 19346495